Canonical Smad-dependent pathway
Atherosclerosis-induced arterial erectile dysfunction: pathogenesis, diagnosis, and therapeutic strategies. Feng Lyu, et al. Transl Androl Urol. 2025 Sep 26;14(9). PMC12541499, F4

Canonical Smad-dependent pathway. Typically, activated TGF-β binds to TGF-β receptor type II, which recruits and phosphorylates TGF-βR1 (100). Activated TGF-βR1 phosphorylates the C-terminal serine residues of R-Smads Smad2 and Smad3, and the R-Smads dissociate from the type I receptor, form a heterotrimeric complex with co-Smad (Co-Smad) Smad4 in early endosomes, and translocate into the nucleus (105). Within the nucleus, the Smad complex interacts with transcription factors, chromatin-binding proteins, transcriptional coactivators, and co-inhibitors and physically binds to target genes to perform transcriptional regulation at the genomic level, leading to different roles for the TGF-β classical pathway in different environments. Smad also has another member, called I-Smad, such as the classical example Smad7 (106), which negatively regulates the classical pathway by competing with Smad 2/3 for binding to the type I receptor and acting as negative feedback to attenuate TGF-β/Smad signaling. In a typical signaling cascade, activated TGF-βR1 leads to phosphorylation of Smad2/3. The Smad2/3 complex then binds to Smad4 and translocates to the nucleus, where it induces gene transcription. Negative feedback of Smad7 on TGF-βR1 inhibits signaling. ECM, extracellular matrix; I-Smad, inhibitory Smad; R-Smads, receptor-associated Smads; TGF-β, transforming growth factor-β; TGF-βR, TGF-β receptor

Text mining of the figure suggests these Homo sapiens genes: SMAD2, SMAD3, SMAD7
